MNXR152407: diglucosyl diacylglycerol synthase (1,2-linking)

Reaction: UDP + H(+) + a 1,2-diacyl-3-O-(alpha-D-glucopyranosyl(1->2)-O-alpha-D-glucopyranosyl)-sn-glycerol = UDP-alpha-D-glucose + a 1,2-diacyl-3-O-(alpha-D-glucopyranosyl)-sn-glycerol
Mass and charge balanced.
Compounds:
- UDP (MNXM1102128; chebi:58223), C9H11N2O12P2, charge -3, SMILES O=C1C=CN([C@@H]2O[C@H](COP(=O)([O-])OP(=O)([O-])[O-])[C@@H](O)[C@H]2O)C(=O)N1
- H(+) (MNXM1; mnx:PROTON), H, charge 1, SMILES [H+]
- a 1,2-diacyl-3-O-(alpha-D-glucopyranosyl(1->2)-O-alpha-D-glucopyranosyl)-sn-glycerol (MNXM728287; metacycM:12-DIACYL-3-O-ALPHA-D-GLUCOPYRANOSYL1), C17H26O15*2, charge 0, SMILES [*]C(=O)OC[C@H](CO[C@H]1O[C@H](CO)[C@@H](O)[C@H](O)[C@H]1O[C@H]1O[C@H](CO)[C@@H](O)[C@H](O)[C@H]1O)OC([*])=O
- UDP-alpha-D-glucose (MNXM1364019; chebi:58885), C15H22N2O17P2, charge -2, SMILES O=C1C=CN([C@@H]2O[C@H](COP(=O)([O-])OP(=O)([O-])O[C@H]3O[C@H](CO)[C@@H](O)[C@H](O)[C@H]3O)[C@@H](O)[C@H]2O)C(=O)N1
- a 1,2-diacyl-3-O-(alpha-D-glucopyranosyl)-sn-glycerol (MNXM738737; metacycM:12-DIACYL-3-O-ALPHA-D-GLUCOPYRANOSYL), C11H16O10*2, charge 0, SMILES [*]C(=O)OC[C@H](CO[C@H]1O[C@H](CO)[C@@H](O)[C@H](O)[C@H]1O)OC([*])=O
EC numbers: 2.4.1.208 (diglucosyl diacylglycerol synthase (1,2-linking))

The same reaction in each source database:
- MetaCyc 2.4.1.208-RXN: UDP-alpha-D-glucose + a 1,2-diacyl-3-O-(alpha-D-glucopyranosyl)-sn-glycerol => a 1,2-diacyl-3-O-(alpha-D-glucopyranosyl(1->2)-O-alpha-D-glucopyranosyl)-sn-glycerol + UDP + H+
